# NhaR regulon

Organism: Serratia proteamaculans 568
Source: RegPrecise 3
Regulator type: Transcription factor
Regulation mode: activator
Size: 1 genes in 1 operons
Method: comparative genomics reconstruction; positions are relative to the first gene's start codon

Regulated operons:
- nhaA. Site: TCGGTTTTTACGA at -95 (score 4.5). Genes: nhaA (Spro_0694): Na+/H+ antiporter.

Biological process: Osmotic stress response
Effector: Potassium ion
Regulator family: LysR
Regulator locus tag: Spro_0695
Regulog: NhaR - Enterobacteriales
